Hexachlorocyclohexane
Daphnia magna, Comparative Toxicogenomics Database, MeSH D001556

Hexachlorocyclohexane results in increased activity of protein:
- G6PD, GLYP, IDH, PYK (PMID 11222031)

Hexachlorocyclohexane results in decreased activity of protein:
- GLYP (PMID 11222031)
